Organism: Homo sapiens
Source: OmniPath curated transcription factor targets

Targets, with the resources that list them (1):
- STAT4 (signal transducer and activator of transcription 4): KEGG

Transcription factor: IL2 (interleukin 2)
